Organism: Escherichia coli K-12 MG1655
Source: RegulonDB 14.5
Location: 1795253-1802570, reverse strand
Promoter sequences: the transcription start is the capital letter

Genes in order:
1. thrS (b1719): threonine—tRNA ligase
2. infC (b1718): translation initiation factor IF-3
3. rpmI (b1717): 50S ribosomal subunit protein L35
4. rplT (b1716): 50S ribosomal subunit protein L20
5. pheM (b1715): pheST-ihfA operon leader peptide
6. pheS (b1714): phenylalanine—tRNA ligase
7. pheT (b1713): phenylalanine—tRNA ligase subunit β
8. ihfA (b1712): integration host factor subunit α

Transcription units:
- rpmI, rplT, from promoter rpmIp (sigma70), start -428 from rpmI, sequence tagacttagtcgagatcagccctaacgccgagccgccggtttgtcgtataatggattacgGcaaattcctctatgaaaaga; repressed by DksA-ppGpp, RplT; ends at a mapped terminator. Strong evidence, PMID 2191140, 6368838, 23475967.
- thrS, infC, rpmI, rplT, pheM, pheS, pheT, ihfA, from promoter thrSp, start -163 from thrS, sequence aatcgaatcaatgtgaaacggaaaggtacaatctccctttttttagtgttaacatcgctcAaccgggtggaaggtgagagg; repressed by NsrR, DksA-ppGpp. Weak evidence, PMID 2838394, 6317865.
- infC, from promoter infCp1, start -708 from infC, sequence actgaagaacaaattcgcgatgaagttaacggatgtatccgtttagtctatgatatgtacAgcacttttggcttcgagaag; repressed by DksA-ppGpp; ends at a mapped terminator. Strong evidence, PMID 2191140.
- infC, rpmI, rplT, from promoter infCp2 (sigma70), start -180 from infC, sequence gcgggcattcgtgttaaagcagacttgagaaatgagaagattggctttaaaatccgcgagCacactttgcgtcgcgtccca; repressed by DksA-ppGpp; ends at a mapped terminator. Strong evidence, PMID 2191140.
- pheM, pheS, pheT, ihfA, from promoter pheMp, start -31 from pheM, sequence tttcgtttcaacgccatcaaaacattgacttttatcgccgtagccttttcaataaaggtcTtttgaagagtaccaaaaggt; ends at a mapped terminator. Strong evidence, PMID 2991205, 3158742, 3162032, 6096210, 6317865, 6317866, 6426518, 39419865.
- rplT, from promoter rplTp, start -14 from rplT, sequence cgcgtgcctgccgtacgcataagccgttaacgtttttaactttttaattagaatatagatAcaggagagcacatatggctc; repressed by FNR; ends at a mapped terminator. Strong evidence, PMID 6317865.
- rplT, pheM, from promoter rplTp, start -14 from rplT, sequence cgcgtgcctgccgtacgcataagccgttaacgtttttaactttttaattagaatatagatAcaggagagcacatatggctc; repressed by FNR; ends at a mapped terminator. Weak evidence, PMID 6317865.
- pheM, from promoter pheMp, start -31 from pheM, sequence tttcgtttcaacgccatcaaaacattgacttttatcgccgtagccttttcaataaaggtcTtttgaagagtaccaaaaggt; ends at a mapped terminator. Strong evidence, PMID 6317865, 31540875, 6317866.
- ihfA, from promoter ihfAp4 (sigma38), start -169 from ihfA, sequence gatattttatccgaatgtaagaaagttggcgtaaatcaggtagttggcgtaaacttatttGacgtgtaccgcggtaagggt; repressed by IHF; ends at a mapped terminator. Unrated evidence, PMID 7715442.
- thrS, infC, from promoter thrSp, start -163 from thrS, sequence aatcgaatcaatgtgaaacggaaaggtacaatctccctttttttagtgttaacatcgctcAaccgggtggaaggtgagagg; repressed by NsrR, DksA-ppGpp; ends at a mapped terminator. Strong evidence, PMID 2191140, 3086882, 31964733.

Operon: thrS-infC-rpmI-rplT-pheMST-ihfA
